MIR26A2 (Homo sapiens): relations recorded in Comparative Toxicogenomics Database
This database curates links between chemicals and genes. Its gene-to-gene pairs are inferred by rule, often only because both genes are linked to the same chemical, so the cited papers may not show a direct effect.

MIR26A2 is affected by 17beta-estradiol [PMID 36828454]; Licochalcone B [PMID 33647349]; hydrogen peroxide [PMID 26339600]; sodium arsenite [PMID 34032870].
MIR26A2 is in a complex with EZH2; MYC.